MNXR185200: mycolipanoate synthase

Reaction: eicosanoyl-CoA (MNXM1103962) + 3 (S)-methylmalonyl-CoA (MNXM1107904) + 6 NADPH (MNXM738702) + ACP (MNXM740696) = 3 CO2 (MNXM13) + 6 NADP(+) (MNXM5) + 4 CoA (MNXM727276) + 3 H2O (WATER)
Not balanced or not checked.
Compounds:
- eicosanoyl-CoA (MNXM1103962; chebi:57380), C41H70N7O17P3S, charge -4, SMILES CCCCCCCCCCCCCCCCCCCC(=O)SCCNC(=O)CCNC(=O)[C@H](O)C(C)(C)COP(=O)([O-])OP(=O)([O-])OC[C@H]1O[C@@H](N2C=NC3=C2N=CN=C3N)[C@H](O)[C@@H]1OP(=O)([O-])[O-]
- (S)-methylmalonyl-CoA (MNXM1107904; chebi:57327), C25H35N7O19P3S, charge -5, SMILES C[C@@H](C(=O)[O-])C(=O)SCCNC(=O)CCNC(=O)[C@H](O)C(C)(C)COP(=O)([O-])OP(=O)([O-])OC[C@H]1O[C@@H](N2C=NC3=C2N=CN=C3N)[C@H](O)[C@@H]1OP(=O)([O-])[O-]
- NADPH (MNXM738702; chebi:57783), C21H26N7O17P3, charge -4, SMILES NC(=O)C1=CN([C@@H]2O[C@H](COP(=O)([O-])OP(=O)([O-])OC[C@H]3O[C@@H](N4C=NC5=C4N=CN=C5N)[C@H](OP(=O)([O-])[O-])[C@@H]3O)[C@@H](O)[C@H]2O)C=CC1
- ACP (MNXM740696; seedM:cpd11493)
- CO2 (MNXM13; chebi:16526), CO2, charge 0, SMILES O=C=O
- NADP(+) (MNXM5; chebi:58349), C21H25N7O17P3, charge -3, SMILES NC(=O)C1=CC=C[N+]([C@@H]2O[C@H](COP(=O)([O-])OP(=O)([O-])OC[C@H]3O[C@@H](N4C=NC5=C4N=CN=C5N)[C@H](OP(=O)([O-])[O-])[C@@H]3O)[C@@H](O)[C@H]2O)=C1
- CoA (MNXM727276; chebi:57287), C21H32N7O16P3S, charge -4, SMILES CC(C)(COP(=O)([O-])OP(=O)([O-])OC[C@H]1O[C@@H](N2C=NC3=C2N=CN=C3N)[C@H](O)[C@@H]1OP(=O)([O-])[O-])[C@@H](O)C(=O)NCCC(=O)NCCS
- H2O (WATER; mnx:WATER), H2O, charge 0, SMILES [H]O[H]
EC numbers: 2.3.1.252 (mycolipanoate synthase)

The same reaction in each source database:
- ModelSEED rxn43508: 6 NADPH + 9 H+ + 3 D-methylmalonyl-CoA + Icosanoyl-CoA + ACP = 3 H2O + 6 NADP + 4 CoA + 3 CO2
